Methylene Blue
Rattus norvegicus, Comparative Toxicogenomics Database, MeSH D008751

Methylene Blue results in increased expression of protein:
- Hmox1 (PMID 25943564)

Interactions in context:
- Methylene Blue inhibits the reaction [Trinitrobenzenesulfonic Acid results in increased expression of BAX protein] (PMID 31428839)
- Methylene Blue inhibits the reaction [Trinitrobenzenesulfonic Acid results in decreased expression of BCL2 protein] (PMID 31428839)
- Methylene Blue inhibits the reaction [Nitroglycerin results in increased expression of CALCA mRNA] (PMID 11919648)
- Methylene Blue inhibits the reaction [manganese chloride results in increased secretion of GNRH1 protein] (PMID 17290048)
- Methylene Blue inhibits the reaction [Trinitrobenzenesulfonic Acid results in increased expression of ICAM1 protein] (PMID 31428839)
- Methylene Blue inhibits the reaction [Trinitrobenzenesulfonic Acid results in increased expression of IL17A protein] (PMID 31428839)
- Methylene Blue inhibits the reaction [Trinitrobenzenesulfonic Acid results in increased expression of IL6 protein] (PMID 31428839)
- Methylene Blue inhibits the reaction [Paraquat results in increased expression of MPO protein] (PMID 25943564)
- Methylene Blue inhibits the reaction [Trinitrobenzenesulfonic Acid results in increased expression of MPO protein] (PMID 31428839)
- Methylene Blue inhibits the reaction [Trinitrobenzenesulfonic Acid results in decreased expression of NFE2L2 mRNA] (PMID 31428839)
- Methylene Blue inhibits the reaction [Trinitrobenzenesulfonic Acid results in increased activity of NOS2 protein] (PMID 31428839)
- Methylene Blue inhibits the reaction [Nitroglycerin results in decreased expression of TNF protein] (PMID 11744139)

Effects on cell and tissue processes:
- Methylene Blue inhibits the reaction [Isoflurophate results in decreased anterograde axonal transport], in Cerebral Cortex, Neurons, Cells, Cultured (PMID 31962143)
- Methylene Blue inhibits the reaction [[Trinitrobenzenesulfonic Acid results in increased lipid catabolic process] which results in increased abundance of Malondialdehyde], in Colon (PMID 31428839)
- Methylene Blue inhibits the reaction [Paraquat results in increased lipid oxidation], in Liver (PMID 25943564)
- Methylene Blue inhibits the reaction [[Paraquat results in increased lipid oxidation] which results in increased abundance of Malondialdehyde], in Liver (PMID 25943564)
- Methylene Blue inhibits the reaction [Resveratrol affects negative regulation of cell death], in Myocytes, Cardiac, Cells, Cultured (PMID 23284668)
- Methylene Blue inhibits the reaction [bisphenol A results in decreased peristalsis], in Duodenum (PMID 25884437)
- Methylene Blue inhibits the reaction [Paraquat results in decreased positive regulation of ATP biosynthetic process], in Liver (PMID 25943564)
- Methylene Blue inhibits the reaction [Paraquat results in increased positive regulation of mitochondrial membrane permeability], in Liver (PMID 25943564)
- Methylene Blue inhibits the reaction [Paraquat results in decreased positive regulation of superoxide dismutase activity], in Liver (PMID 25943564)
- Methylene Blue promotes the reaction [cobaltiprotoporphyrin affects regulation of mitochondrial membrane potential], in Embryo, Mammalian, Mesencephalon, Neurons, Cells, Cultured (PMID 27097841)
- Methylene Blue inhibits the reaction [Isoflurophate results in decreased retrograde axonal transport], in Cerebral Cortex, Neurons, Cells, Cultured (PMID 31962143)
- Methylene Blue inhibits the reaction [Trinitrobenzenesulfonic Acid results in increased superoxide dismutase activity], in Colon (PMID 31428839)
- Methylene Blue inhibits the reaction [Formaldehyde inhibits the reaction [Norepinephrine results in increased vasoconstriction]], in Aorta, Thoracic (PMID 30974163)
- Methylene Blue inhibits the reaction [Plant Extracts inhibits the reaction [Phenylephrine results in increased vasoconstriction]], in Aorta, Thoracic (PMID 15950416)
- Methylene Blue inhibits the reaction [Nicotine results in increased vasodilation], in Kidney, Blood Vessels (PMID 18533147)
